Pathway figure: Pathways activated by HDL in skeletal muscle that modulate glucose metabolism
Paper: HDL and glucose metabolism: current evidence and therapeutic potential. Andrew L. Siebel, et al. Front Pharmacol. 2015;6:258. PMC4628107, F1
Automatic matches of the figure's words to Homo sapiens gene names (unchecked): HSD11B1, ALB, APOA1, APOA2, APOE, CLU, AKT1, AKT2, AKT3, ABCA1, SLC2A4, CAMKK2, PRKAA1, PRKAA2, PRKAB1, PRKAB2, PRKAG1, PRKAG2, PRKAG3

Caption: Schematic diagram of the pathways activated by HDL in skeletal muscle that modulate glucose metabolism. Both human and rodent studies have demonstrated that HDL can increase glucose uptake through an ABCA1/AMPK-dependent mechanism (). Chronically elevating HDL levels pharmacologically or via genetic approaches in mice increases Akt phosphorylation, suggesting activation of an additional signaling pathway (). There is also more recent evidence in mouse muscle cells showing that HDL can directly stimulate anaerobic glycolysis and glucose oxidation.
